References for The Guided Entry of Tail Anchored Protein (GET) Family (TC 3.A.19)

Asseck, L.Y., D.G. Mehlhorn, J.R. Monroy, M.M. Ricardi, H. Breuninger, N. Wallmeroth, K.W. Berendzen, M. Nowrousian, S. Xing, B. Schwappach, M. Bayer, and C. Grefen. (2021). Endoplasmic reticulum membrane receptors of the GET pathway are conserved throughout eukaryotes. Proc. Natl. Acad. Sci. USA 118:.
Barlow, A.N., M.S. Manu, S.M. Saladi, P.T. Tarr, Y. Yadav, A.M.M. Thinn, Y. Zhu, A.D. Laganowsky, W.M. Clemons, Jr, and S. Ramasamy. (2023). Structures of Get3d reveal a distinct architecture associated with the emergence of photosynthesis. J. Biol. Chem. 104752. [Epub: Ahead of Print]
Beilharz, T., B. Egan, P.A. Silver, K. Hofmann, and T. Lithgow. (2003). Bipartite signals mediate subcellular targeting of tail-anchored membrane proteins in Saccharomyces cerevisiae. J. Biol. Chem. 278: 8219-8223.
Carvalho, H.J.F., A. Del Bondio, F. Maltecca, S.F. Colombo, and N. Borgese. (2019). The WRB Subunit of the Get3 Receptor is Required for the Correct Integration of its Partner CAML into the ER. Sci Rep 9: 11887.
Colombo, S.F., S. Cardani, A. Maroli, A. Vitiello, P. Soffientini, A. Crespi, R.F. Bram, R. Benfante, and N. Borgese. (2016). Tail-anchored Protein Insertion in Mammals: FUNCTION AND RECIPROCAL INTERACTIONS OF THE TWO SUBUNITS OF THE TRC40 RECEPTOR. J. Biol. Chem. 291: 15292-15306.
Coy-Vergara, J., J. Rivera-Monroy, H. Urlaub, C. Lenz, and B. Schwappach. (2019). A trap mutant reveals the physiological client spectrum of TRC40. J Cell Sci 132:.
Denic, V. (2012). A portrait of the GET pathway as a surprisingly complicated young man. Trends. Biochem. Sci. 37: 411-417.
Favaloro, V., F. Vilardi, R. Schlecht, M.P. Mayer, and B. Dobberstein. (2010). Asna1/TRC40-mediated membrane insertion of tail-anchored proteins. J Cell Sci 123: 1522-1530.
Formighieri, C., S. Cazzaniga, R. Kuras, and R. Bassi. (2013). Biogenesis of photosynthetic complexes in the chloroplast of Chlamydomonas reinhardtii requires ARSA1, a homolog of prokaryotic arsenite transporter and eukaryotic TRC40 for guided entry of tail-anchored proteins. Plant J. 73: 850-861.
Gladue, D.P., E. Largo, L.G. Holinka, E. Ramirez-Medina, E.A. Vuono, K.A. Berggren, G.R. Risatti, J.L. Nieva, and M.V. Borca. (2018). Classical Swine Fever Virus p7 Protein Interacts with Host Protein CAMLG and Regulates Calcium Permeability at the Endoplasmic Reticulum. Viruses 10:.
Gristick, H.B., M.E. Rome, J.W. Chartron, M. Rao, S. Hess, S.O. Shan, and W.M. Clemons, Jr. (2015). Mechanism of Assembly of a Substrate Transfer Complex during Tail-anchored Protein Targeting. J. Biol. Chem. 290: 30006-30017.
Guna, A., M. Hazu, G. Pinton Tomaleri, and R.M. Voorhees. (2022). A TAle of Two Pathways: Tail-Anchored Protein Insertion at the Endoplasmic Reticulum. Cold Spring Harb Perspect Biol. [Epub: Ahead of Print]
Keszei, A.F.A., M.C.J. Yip, T.C. Hsieh, and S. Shao. (2021). Structural insights into metazoan pretargeting GET complexes. Nat Struct Mol Biol 28: 1029-1037.
Kutay, U., G. Ahnert-Hilger, E. Hartmann, B. Wiedenmann, and T.A. Rapoport. (1995). Transport route for synaptobrevin via a novel pathway of insertion into the endoplasmic reticulum membrane. EMBO. J. 14: 217-223.
Lin, K.F., M.Y. Fry, S.M. Saladi, and W.M. Clemons, Jr. (2021). Molecular basis of tail-anchored integral membrane protein recognition by the cochaperone Sgt2. J. Biol. Chem. 100441. [Epub: Ahead of Print]
Lin, T.W., C.C. Chen, S.M. Wu, Y.C. Chang, Y.C. Li, Y.W. Su, C.D. Hsiao, and H.Y. Chang. (2019). Structural analysis of chloroplast tail-anchored membrane protein recognition by ArsA1. Plant J. 99: 128-143.
Maestre-Reyna, M., S.M. Wu, Y.C. Chang, C.C. Chen, A. Maestre-Reyna, A.H. Wang, and H.Y. Chang. (2017). In search of tail-anchored protein machinery in plants: reevaluating the role of arsenite transporters. Sci Rep 7: 46022.
Mandon, E.C., and R. Gilmore. (2007). The tail end of membrane insertion. Cell. 128: 1031-1032.
Mateja, A., M. Paduch, H.Y. Chang, A. Szydlowska, A.A. Kossiakoff, R.S. Hegde, and R.J. Keenan. (2015). Protein targeting. Structure of the Get3 targeting factor in complex with its membrane protein cargo. Science 347: 1152-1155.
McDowell, M.A., M. Heimes, F. Fiorentino, S. Mehmood, &.#.1.9.3.;. Farkas, J. Coy-Vergara, D. Wu, J.R. Bolla, V. Schmid, R. Heinze, K. Wild, D. Flemming, S. Pfeffer, B. Schwappach, C.V. Robinson, and I. Sinning. (2020). Structural Basis of Tail-Anchored Membrane Protein Biogenesis by the GET Insertase Complex. Mol. Cell 80: 72-86.e7.
Mehlhorn, D.G., L.Y. Asseck, and C. Grefen. (2021). Looking for a safe haven: tail-anchored proteins and their membrane insertion pathways. Plant Physiol. 187: 1916-1928.
Mock, J.Y., Y. Xu, Y. Ye, and W.M. Clemons, Jr. (2017). Structural basis for regulation of the nucleo-cytoplasmic distribution of Bag6 by TRC35. Proc. Natl. Acad. Sci. USA 114: 11679-11684.
Morgens, D.W., C. Chan, A.J. Kane, N.R. Weir, A. Li, M.M. Dubreuil, C.K. Tsui, G.T. Hess, A. Lavertu, K. Han, N. Polyakov, J. Zhou, E.L. Handy, P. Alabi, A. Dombroski, D. Yao, R.B. Altman, J.K. Sello, V. Denic, and M.C. Bassik. (2019). Retro-2 protects cells from ricin toxicity by inhibiting ASNA1-mediated ER targeting and insertion of tail-anchored proteins. Elife 8:.
Ott, M., D. Marques, C. Funk, and S.M. Bailer. (2016). Asna1/TRC40 that mediates membrane insertion of tail-anchored proteins is required for efficient release of Herpes simplex virus 1 virions. Virol J 13: 175.
Rao, M., V. Okreglak, U.S. Chio, H. Cho, P. Walter, and S.O. Shan. (2016). Multiple selection filters ensure accurate tail-anchored membrane protein targeting. Elife 5:.
Simon, A.C., P.J. Simpson, R.M. Goldstone, E.M. Krysztofinska, J.W. Murray, S. High, and R.L. Isaacson. (2013). Structure of the Sgt2/Get5 complex provides insights into GET-mediated targeting of tail-anchored membrane proteins. Proc. Natl. Acad. Sci. USA 110: 1327-1332.
Sinning, I. and M.A. McDowell. (2022). Cryo-EM insights into tail-anchored membrane protein biogenesis in eukaryotes. Curr. Opin. Struct. Biol. 75: 102428.
Steele-Nicholson, L.J. and M.R. Andrews. (2022). Axon-Targeting Motifs: Mechanisms and Applications of Enhancing Axonal Localisation of Transmembrane Proteins. Cells 11:.
Stefanovic, S., and R.S. Hegde. (2007). Identification of a targeting factor for posttranslational membrane protein insertion into the ER. Cell. 128: 1147-1159.
Suloway, C.J., M.E. Rome, and W.M. Clemons, Jr. (2012). Tail-anchor targeting by a Get3 tetramer: the structure of an archaeal homologue. EMBO. J. 31: 707-719.
Vilardi, F., H. Lorenz, and B. Dobberstein. (2011). WRB is the receptor for TRC40/Asna1-mediated insertion of tail-anchored proteins into the ER membrane. J Cell Sci 124: 1301-1307.
Xiao, T., V.P. Shakya, and A.L. Hughes. (2021). ER targeting of non-imported mitochondrial carrier proteins is dependent on the GET pathway. Life Sci Alliance 4:.
Xing, S., D.G. Mehlhorn, N. Wallmeroth, L.Y. Asseck, R. Kar, A. Voss, P. Denninger, V.A. Schmidt, M. Schwarzländer, Y.D. Stierhof, G. Grossmann, and C. Grefen. (2017). Loss of GET pathway orthologs in Arabidopsis thaliana causes root hair growth defects and affects SNARE abundance. Proc. Natl. Acad. Sci. USA 114: E1544-E1553.